Glycerophospholipid metabolism in Thermus thermophilus (strain ATCC BAA-163 / DSM 7039 / HB27)

Class: Membrane lipid metabolism

Member: Glycerol-3-phosphate dehydrogenase [NAD(P)+], gene gpsA (TT_C1378), UniProt P61747, EC 1.1.1.94
  dihydroxyacetone phosphate + NADH + H(+) => sn-glycerol 3-phosphate + NAD(+) [RHEA:11092]
  dihydroxyacetone phosphate + NADPH + H(+) => sn-glycerol 3-phosphate + NADP(+) [RHEA:11096]
  Location: Cytoplasm
  Function: Catalyzes the reduction of the glycolytic intermediate dihydroxyacetone phosphate (DHAP) to sn-glycerol 3-phosphate (G3P), the key precursor for phospholipid synthesis.
  Evidence for the pathway: by sequence model
